C1b-C1c:*-O1a:C1b+C4a-C1b+C1c; C4a-C1c:*-C6a:C1b+O4a-C1c+O1a
KEGG reaction class RC00678 (atom-type changes at the reaction centre, the different atoms and the matched atoms)

Substrate-product pairs
2,5-Dioxopentanoate / 5-Dehydro-4-deoxy-D-glucarate

Reactions
5-Dehydro-4-deoxy-D-glucarate <=> 2,5-Dioxopentanoate + H2O + CO2 (R02279)

Pathways
Ascorbate and aldarate metabolism (rn00053)
Metabolic pathways (rn01100)

Orthologs
5-dehydro-4-deoxyglucarate dehydratase [EC:4.2.1.41] (K01707)
